Curated chemical-gene interactions, Comparative Toxicogenomics Database (part 1 of 2)
Organism: Rattus norvegicus

The compound results in increased expression of mRNA:
- A2m, Abat, Abcc5, Abcg1, Ablim3, Ackr3, Acp5, Actn1, Add3, Adgre1, Adh1c, Aen, Agfg1, Ahnak, Aida, Akr1b1, Aldh1a7, Anxa1, Anxa3, Anxa4, Anxa5, Ap1s2, Apaf1, Apbb1ip, Apobec1, Appl1, Arhgap30, Arhgdib, Arl11, Asah1, Asns, Aspn, Atp10d, B4galt5, Bbox1, Bcl2a1, Blvra, C11h3orf70, C1qa, C1qb, C1qc, C5ar1, Camk2d, Capg, Casp1, Casp12, Casp4, Cav1, Ccl5, Ccna2, Ccnb2, Cd200r1, Cd200r1l, Cd276, Cd36, Cd38, Cd48, Cd53, Cd5l, Cd63, Cd68, Cd83, Cd86, Cdc42se1, Xtbd1, Cdkn3, Cebpd, Celf2, Cemip2, Cfp, Chsy1, Clec4a, Clec4a1, Clec4a3, Clic1, Cmtm3, Cnp, Col12a1, Col4a1, Col4a2, Col5a1, Col5a2, Colec12, Cotl1, Crip1, Csf1r, Ctla2a, Ctse, Ctsz, Cttnbp2nl, Cxcl1, Cxcl16, Cxcl9, Cybb, Cyp26a1, Cyria, Cyrib, Cystm1, Dbndd2, Dock10, Dpp7, Dram1, Dusp16, Dysf, Ect2, Eeig2, Eif4e3, Emb, Emp1, Enc1, Epb41l2, Erap1, Ezr, F2r, Fabp2, Fam43a, Fat1, Fbn1, Fcer1g, Fcgr1a, Fcgr3a, Fgl2, Fgr, Fhl1, Fhl2, Fli1, Flna, Fmnl2, Folr2, Fry, Fstl1, Fxyd2, Fxyd5, Fyn, Gask1b, Gbp2, Gbp4, Gcnt1, Get1, Ggh, Ggta1, Gja1, Gja4, Glipr1, Gls, Gmfg, Gna14, Gnai2, Gngt2, Gnpda1 (PMID 25380136)
- Gpnmb, Gpx8, Grn, Gsta3, Gzma, Hck, Hmgcr, Hopx, Hpcal1, Hsd17b2, Icam2, Mnda, Ifi27l2a, Ifitm1, Ifrd1, Igfbp2, Igsf6, Il18bp, Il2rb, Il2rg, Il7r, Inhbc, Inpp5d, Iqgap1, Irf8, Isg20, Itga2b, Itgal, Itgb1, Itgb2, Itgb3, Jak2, Jdp2, Kcnj8, Klf6, Laptm5, Lbh, Lcp1, Lcp2, Ldhb, Lgals1, Lgals2, Lgmn, Limk2, Lmo2, Loxl2, Lpl, Lpxn, Lrrfip1, Lta4h, Ltb, Ltbp1, Lum, Lurap1l, Ly86, Ly96, Magee1, Map3k8, Metrnl, Mgp, Mindy3, Mki67, Mob3a, Msn, Mvp, Myadm, Myl9, Myo1f, Myo5a, Nagk, Nckap1l, Ndrg1, Nek6, Nfkbiz, Nid1, Noct, Nrros, Nupr1, Olfml2b, Olfml3, Osgin1, Otulinl, Pdgfa, Pea15, Pfkp, Pla2g12a, Pla2g4a, Plac8, Plat, Plau, Pld4, Plin2, Plod2, Plpp2, Plscr1, Plscr2, Plpp1, Ppp1r18, Prkcb, Procr, Prr13, Prtfdc1, Psmb10, Psmb8, Psme2, Pstpip1, Ptafr, Pter, Ptger2, Ptgs1, Ptpn18, Ptprc, Ptpro, Ptrh1, Pycard, Rab30, Rab31, Rab32, Rab8b, Rabgap1l, Rac2, Ramp1, Rassf4, Rbm3, Rcn1, Rcn2, Rcsd1, Rell1, Rgs10, Rgs2, Rgs5, Rnasel, RT1-Ba, RT1-CE5, RT1-Db1, RT1-DMa, RT1-DMb, RT1-M3-1, Rtn4, S100a10, S100a11, S100a6, S100a9, Sash3, Scd2, Sdr42e1, Selenom, Serpinb9, Serpinh1, Sgcb (PMID 25380136)
- Sh3bgrl3, Shcbp1, Skap2, Sla, Slamf9, Slc15a3, Slc20a1, Slc25a24, Slc25a4, Slc39a6, Slc4a4, Slc66a3, Slc7a1, Smarcc1, Smc2, Smoc2, Snap23, Soat1, Socs2, Sp140, Sparc, Spsb4, Srgn, Sri, St14, Stk10, Tagln2, Tap2, Tax1bp3, Tes, Tfec, Tfpi2, Tgfb3, Thbd, Thyn1, Tial1, Tlr4, Tm6sf1, Tmbim1, Tmem106a, Tmem178a, Tmem43, Tmem65, Tnfaip8, Tnfrsf12a, Tor4a, Tpm1, Tpm3, Tpm4, Trak2, Trib3, Tspan8, Tspo, Tubb6, Tusc3, Tyrobp, U2surp-ps1, Vasp, Vav1, Vopp1, Vsir, Wfdc21, Wipf1, Wls, Ywhaz, Zdhhc13, Zdhhc2, Zfyve16 (PMID 25380136)
- Apex1, Atf3, Ccnb1, Cct3, Cdc20, Cdk1, Cdk16, Cdk4, Cgrrf1, Cr1l, Cstb, Ctsd, Ddah1, Ddx21, Dkc1, Dut, Eef1g, Eef2, Eif4ebp1, Fam162a, Fkbp4, Gadd45a, Gss, Gsta2, H2ax, H2az1, Hdc, Hmgb2, Hmox1, Hsf1, Hspa9, Hspb1, Hspe1, Hsph1, Ide, Igfbp1, Lgals3, Mcm6, Mt1a, Mt2, Myc, Nap1l1, Npm1, Odc1, Pcna, Phgdh, Psma1, Psma2, Psma4, Psma5, Psma7, Psmb1, Psmb3, Psmb4, Psmb5, Psmc1, Psmc2, Psmc4, Psmc5, Psmd1, Ptp4a1, Pttg1, Rheb, Rpl10, Rpl10a, Rpl13, Rpl15, Rpl17, Rpl23, Rpl6, Rpl7a, Rpl8, Rps15a, Rps24, Rps27l, Rps3, Rps4x, Rps7, Rpsa, Selenow, Stmn1, Timm10b, Top2a, Tuba1c, Tubb5 (PMID 15890375)
- Abcb1b, Aif1, Akr7a3, Aldh1a1, Anxa2, Arpc1b, Atp6v1d, Bax, Btg2, Ccnd1, Ccng1, Cd74, Cdkn1a, Ces2, Cgref1, Cryab, Ctss, Cxcl10, Dcn, Ephx1, Fcgr2a, Gas6, Gclc, Gdf15, Grpel1, Gsr, Gsta5, Irf1, Mdm2, Mgmt, Nqo1, Nrg1, Psmb9, Rhob, Rps19, RT1-Da, Rt1-ec2, Serpina7, Sptan1, Tap1, Timp1, Tmsb10, Tyms, UGT1A7, Vim, Zmat3 (PMID 14600272)
- ABCB1, Afp, Akr1c3l1, Aqp7, Cyp3a9, Got1, Gpt, Hsd17b6, Krt18, Krt8, Lbp, Lcn2, Rdh7, Rph3al (PMID 17072980)
- Bmp3, Calm3, Ccnc, Fgfr4, Gip, Igf2, Igfbp5, Mapk3, Nr4a1, Prkch, Prkcz, Rab13, Ralb, Rps6ka1 (PMID 17032414)
- Il1b, Il6, Nos2, Tnf (PMID 15135310)
- Abcb1a, Phlda1 (PMID 15976192)
- Acta2, Ccn2 (PMID 15067225)
- Cdkn2a, Cdkn2b (PMID 15138612)
- Col1a1, Mmp2 (PMID 15571005)
- Col1a2, Col3a1 (PMID 15723089)
- Hgf, Spint1 (PMID 15086199)
- Pdgfb, Timp2 (PMID 17036385)
- Casp3 (PMID 27009110)
- Egf (PMID 17203207)
- Icam1 (PMID 17201889)
- Klf5 (PMID 18095165)
- Lep (PMID 15798949)
- Mmp1 (PMID 16270385)
- Mmp13 (PMID 23485615)
- Tgfb1 (PMID 12055599)

The compound results in decreased expression of mRNA:
- Aadac, Aadat, Abca8a, Abcg5, Abcg8, Acat1, Acbd4, Acox2, Acsl1, Ada, Adhfe1, Adra1b, Agl, Agtr1a, Akr1c1, Akr1c3l1, Aldh1l2, Apoa4, Apol9a, Apon, Arrb2, Atrn, Birc3, C5h1orf210, C8g, Ca3, Ca5a, Casp7, Ccdc126, Clp1, Coq10a, Cpq, Cry1, Cxcl12, Cxcl13, Cyp2a2, Cyp2c11, Cyp2d4, Cyp2t1, Cyp3a9, Dao, Dcxr, Depdc7, Dhrs7, Dhtkd1, Dipk2a, Dpys, Egf, Elovl5, Enpep, Extl1, Fahd1, Fbxo9, Fkbp1a, Foxa2, Ftcd, Fzd8, G0s2, G6pc1, Gc, Gcat, Gchfr, Gk, Gstp3, Hal, Hells, Hexim1, Hjv, Hykk, Id4, Ifngr1, Igf2bp3, Igfals, Il33, Inmt, Insig2, Ivd, Kank1, Kmo, Kynu, L3hypdh, Lgalsl, Lin7a, Lrat, Mdh1, Meox2, Mid1ip1, Mmp15, Mro, Mtmr7, Nat8, Ndrg2, Npas2, Nqo2, Nrep, Nudt16, Olr59, Otub2, Palmd, Paqr9, Pdgfra, Pdzrn3, Pklr, Ppp1r3b, Ppp1r3c, Prnp, Prodh1, Prodh2, Prtg, Prune2, Ptn, Ptprd, R3hdm2, Rab40b, Rbl2, Rdh10, Rgs3, Rmdn2, Rnf39, Robo2, Rsrp1, Rtp3, S1pr1, Samd11, Selenop, Serpina4, Sez6, Shisa3, Slc19a2, Slc22a23, Slc22a8, Slc23a1, Slc25a13, Slc39a8, Slc46a1, Slfn2, Smoc1, Srd5a1, Srebf1, Srr, Stac3, Stard13, Stau2, Trim59, Ttc36, Ugt2b, Slc22a30, Vipr1, Wfdc2, Xpnpep2 (PMID 25380136)
- Ypel3, Zeb2, Zfp37 (PMID 25380136)
- Adh4, Amacr, Bdh1, Ca3, Cdo1, Cela1, Ces1d, Csad, Cyp17a1, Cyp1a2, Cyp2c11, Cyp3a2, Dio1, Enpp2, Ces1c, Fabp7, Fmo1, Gck, Ghr, Gulo, Hao2, Hsd17b2, Igfbp1, Igfbp2, Inhbe, Nat8b, Nr0b2, Pc, Pck1, Rdh16, Rgn, Rnase4, Slc10a1, Slc17a1, Slc37a4, Spin2a, Sult1e1, Sult2a1 (PMID 17072980)
- Aco1, Dpyd, Dusp6, Fn1, Igfbp3, Nupr1, Obp3, Rb1, Tat, Tsc22d1, Vegfa, Xdh (PMID 15890375)
- Atp5mc1, Bhmt, Cyb5r3, Gls2, Gnmt, Mat1a, Mt1a, Mt2, Oat, RT1-Bb, Sds, Stat1 (PMID 14600272)
- Abcc8, Gast, Nox4, Scd, Slco1a4, SULT1C1, Thra, Tshr (PMID 15976192)
- Hgfac (PMID 15086199)
- Pparg (PMID 12055599)

The compound results in increased expression of protein:
- Ccl2, Ccl22, Ccl7, Csf1, Icam1 (PMID 17719030)
- Lep, Tnf, Tnfrsf1a (PMID 15798949)
- Mapk1, Mapk3, Rps6ka1 (PMID 17032414)
- Acta2, Tgfb1 (PMID 12956909)
- Ccna2, Pcna (PMID 16155410)
- Cd68, Mmp14 (PMID 18371158)
- Mmp13, Timp1 (PMID 15504294)
- Tgfbr1, Tgfbr2 (PMID 16009107)
- Agt (PMID 15504291)
- Bad (PMID 14659978)
- Cad (PMID 2864015)
- Cav1 (PMID 18364076)
- Ccn2 (PMID 17344905)
- Cd44 (PMID 14643895)
- Il12b (PMID 29024620)
- Il6 (PMID 34472159)
- Timp2 (PMID 16965748)

The compound results in decreased expression of protein:
- Alb, Crp, Hp (PMID 17719030)
- Bcl2, Bcl2l1, Sod1 (PMID 14659978)
- Gclc, Hmox1, Nqo1 (PMID 23485615)
- Cyp1a2, Cyp3a23-3a1 (PMID 16997515)
- Cdkn1a (PMID 16155410)
- Cps1 (PMID 2864015)
- Il10 (PMID 15942678)
- Mmp2 (PMID 16965748)
- Nfe2l2 (PMID 30172374)
- Nos3 (PMID 18364076)
- Sar1a (PMID 17196135)

The compound affects the expression of mRNA:
- App, Ccl6, Lrrc28, Slc25a30 (PMID 25380136)
- Hgf, Met (PMID 16596271)
- Ccnd1 (PMID 15138612)
- Col1a2 (PMID 16979622)
- Pros1 (PMID 16995903)
- Timp2 (PMID 16042886)

The compound results in decreased activity of protein:
- Cat, Gsr (PMID 21114986)
- Adamts13 (PMID 17383642)
- Mmp2 (PMID 17348192)

The compound affects the expression of protein:
- Il6, Pros1, Tnf (PMID 16995903)
- Pcna (PMID 15138612)

The compound results in increased activity of protein:
- Mmp2, Mmp9, Timp2 (PMID 15161499)

The compound results in increased cleavage of protein:
- Casp3 (PMID 27009110)

The compound results in increased uptake of protein:
- Gpt (PMID 29024620)

The compound results in increased localization of protein:
- Rela (PMID 17201889)

The compound results in increased phosphorylation of protein:
- Smad2 (PMID 14568256)

Interactions in context:
- Colchicine inhibits the reaction [the compound results in increased expression of ACTA2 protein] (PMID 14726149)
- [Drugs, Chinese Herbal co-treated with Plant Preparations co-treated with Plant Preparations] inhibits the reaction [the compound results in increased expression of ACTA2 mRNA] (PMID 17724770)
- [Drugs, Chinese Herbal co-treated with Plant Preparations co-treated with Plant Preparations] inhibits the reaction [the compound results in increased expression of ACTA2 protein] (PMID 17724770)
- Drugs, Chinese Herbal inhibits the reaction [the compound results in increased expression of ACTA2 mRNA] (PMID 15864749, 18237412, 18371158)
- Drugs, Chinese Herbal inhibits the reaction [the compound results in increased expression of ACTA2 protein] (PMID 17666798, 18237412)
- [GJB1 protein affects the susceptibility to [Dietary Fats co-treated with the compound]] which affects the expression of ACTA2 protein (PMID 32833043)
- HGF protein inhibits the reaction [the compound results in increased expression of ACTA2 protein] (PMID 18637143)
- morin inhibits the reaction [the compound results in increased expression of ACTA2 mRNA] (PMID 18629640)
- morin inhibits the reaction [the compound results in increased expression of ACTA2 protein] (PMID 18629640)
- Naloxone inhibits the reaction [the compound results in increased expression of ACTA2 protein] (PMID 17989109)
- naringenin inhibits the reaction [the compound results in increased expression of ACTA2 protein] (PMID 14709902)
- Plant Extracts inhibits the reaction [the compound results in increased expression of ACTA2 protein] (PMID 19589336, 23485615)
- Quercetin inhibits the reaction [the compound results in increased expression of ACTA2 protein] (PMID 12956909)
- Ramalin inhibits the reaction [the compound results in increased expression of ACTA2 mRNA] (PMID 30172374)
- Ramalin inhibits the reaction [the compound results in increased expression of ACTA2 protein] (PMID 30172374)
- Resveratrol inhibits the reaction [the compound results in increased expression of ACTA2 protein] (PMID 25064540)
- saikosaponin D inhibits the reaction [the compound results in increased expression of ACTA2 protein] (PMID 17534399)
- [Silymarin co-treated with the compound] results in decreased expression of ACTA2 protein (PMID 16604421)
- Silymarin inhibits the reaction [the compound results in increased expression of ACTA2 mRNA] (PMID 15864749, 17724770)
- Silymarin inhibits the reaction [the compound results in increased expression of ACTA2 protein] (PMID 16604421, 17666798, 17724770)
- tetrandrine inhibits the reaction [the compound results in increased expression of ACTA2 mRNA] (PMID 17201889)
- tetrandrine inhibits the reaction [the compound results in increased expression of ACTA2 protein] (PMID 17201889)
- [Thalidomide co-treated with the compound] results in decreased expression of ACTA2 protein (PMID 16604421)
- Thalidomide inhibits the reaction [the compound results in increased expression of ACTA2 mRNA] (PMID 16604421)
- Thalidomide inhibits the reaction [the compound results in increased expression of ACTA2 protein] (PMID 16604421)
- Valsartan inhibits the reaction [the compound results in increased expression of AGT protein] (PMID 15504291)
- Estradiol inhibits the reaction [the compound results in increased expression of BAD protein] (PMID 14659978)
- idoxifene inhibits the reaction [the compound results in increased expression of BAD protein] (PMID 14659978)
- Estradiol inhibits the reaction [the compound results in decreased expression of BCL2 protein] (PMID 14659978)
- idoxifene inhibits the reaction [the compound results in decreased expression of BCL2 protein] (PMID 14659978)
- Estradiol inhibits the reaction [the compound results in decreased expression of BCL2L1 protein] (PMID 14659978)
- idoxifene inhibits the reaction [the compound results in decreased expression of BCL2L1 protein] (PMID 14659978)
- [GJB1 protein affects the susceptibility to [Dietary Fats co-treated with the compound]] which affects the expression of BEX1 mRNA (PMID 32833043)
- beta-amyrin inhibits the reaction [the compound results in increased cleavage of CASP3 protein] (PMID 27009110)
- beta-amyrin inhibits the reaction [the compound results in increased expression of CASP3 mRNA] (PMID 27009110)
- Acetylcysteine inhibits the reaction [the compound results in decreased activity of CAT protein] (PMID 21114986)
- Betulinic Acid inhibits the reaction [the compound results in decreased activity of CAT protein] (PMID 34472159)
- the compound promotes the reaction [CAV1 protein binds to NOS3 protein] (PMID 18364076)
- CCN2 protein affects the reaction [the compound results in increased expression of TGFB1 mRNA] (PMID 17344905)
- CCN2 protein affects the reaction [the compound results in increased expression of TGFB1 protein] (PMID 17344905)
- Drugs, Chinese Herbal inhibits the reaction [the compound results in increased expression of CD68 protein] (PMID 18371158)
- [GJB1 protein affects the susceptibility to [Dietary Fats co-treated with the compound]] which affects the expression of CDC42 protein (PMID 32833043)
- 2-phenyl-4-(3-pyridin-2-yl-1H-pyrazol-4-yl)pyridine inhibits the reaction [the compound results in increased expression of COL1A1 mRNA] (PMID 15723089)
- 4-(4-(3-(pyridin-2-yl)-1H-pyrazol-4-yl)pyridin-2-yl)-N-(tetrahydro-2H-pyran-4-yl)benzamide inhibits the reaction [the compound results in increased expression of COL1A1 mRNA] (PMID 16570917)
- [Dietary Fats co-treated with the compound] results in increased expression of COL1A1 mRNA (PMID 32833043)
- GJB1 protein affects the reaction [[Dietary Fats co-treated with the compound] results in increased expression of COL1A1 mRNA] (PMID 32833043)
- pirfenidone inhibits the reaction [the compound results in increased expression of COL1A1 mRNA] (PMID 15571005)
- [Silybin co-treated with Phosphatidylcholines co-treated with Vitamin E] inhibits the reaction [the compound results in increased expression of COL1A1 mRNA] (PMID 16169303)
- 2-phenyl-4-(3-pyridin-2-yl-1H-pyrazol-4-yl)pyridine inhibits the reaction [the compound results in increased expression of COL1A2 mRNA] (PMID 15723089)
- Plant Preparations inhibits the reaction [the compound results in increased expression of COL1A2 mRNA] (PMID 17724770)
- Silymarin inhibits the reaction [the compound results in increased expression of COL1A2 mRNA] (PMID 16604421, 17724770)
- Thalidomide inhibits the reaction [the compound results in increased expression of COL1A2 mRNA] (PMID 16604421)
- 2-phenyl-4-(3-pyridin-2-yl-1H-pyrazol-4-yl)pyridine inhibits the reaction [the compound results in increased expression of COL3A1 mRNA] (PMID 15723089)
- CYP2A6 protein results in increased hydroxylation of the compound (PMID 12919726)
- allyl sulfide inhibits the reaction [CYP2E1 protein results in increased metabolism of the compound] (PMID 8117321)
- CYP2E1 protein results in decreased methylation of the compound (PMID 3113478, 8194125)
- CYP2E1 protein results in increased metabolism of the compound (PMID 15763544)
- S-Adenosylmethionine inhibits the reaction [CYP2E1 protein results in increased metabolism of the compound] (PMID 15763544)
- Plant Extracts inhibits the reaction [the compound results in decreased expression of GCLC protein] (PMID 23485615)
- [Dietary Fats co-treated with the compound] results in decreased expression of GJB1 protein (PMID 32833043)
- GJB1 protein affects the reaction [[Dietary Fats co-treated with the compound] results in increased expression of GPT protein] (PMID 32833043)
- GJB1 protein affects the reaction [[Dietary Fats co-treated with the compound] results in increased expression of TGFB1 mRNA] (PMID 32833043)
- GJB1 protein affects the reaction [[Dietary Fats co-treated with the compound] results in increased expression of TIMP2 mRNA] (PMID 32833043)
- GJB1 protein affects the susceptibility to [Dietary Fats co-treated with the compound] (PMID 32833043)
- [GJB1 protein affects the susceptibility to [Dietary Fats co-treated with the compound]] which affects the expression of IL1B mRNA (PMID 32833043)
- [GJB1 protein affects the susceptibility to [Dietary Fats co-treated with the compound]] which affects the expression of IL6 mRNA (PMID 32833043)
- [GJB1 protein affects the susceptibility to [Dietary Fats co-treated with the compound]] which affects the expression of INS1 protein (PMID 32833043)
- [GJB1 protein affects the susceptibility to [Dietary Fats co-treated with the compound]] which affects the expression of TNFA mRNA (PMID 32833043)
- [GJB1 protein affects the susceptibility to [Dietary Fats co-treated with the compound]] which affects the phosphorylation of JUN protein (PMID 32833043)
- [GJB1 protein affects the susceptibility to [Dietary Fats co-treated with the compound]] which affects the phosphorylation of MAP2K4 protein (PMID 32833043)
- [GJB1 protein affects the susceptibility to [Dietary Fats co-treated with the compound]] which affects the phosphorylation of RELA protein (PMID 32833043)
- [Dietary Fats co-treated with the compound] results in decreased expression of GJB2 protein (PMID 32833043)
- [Dietary Fats co-treated with the compound] results in increased expression of GPT protein (PMID 32833043)
- Zinc Oxide inhibits the reaction [the compound results in increased uptake of GPT protein] (PMID 29024620)
- Acetylcysteine inhibits the reaction [the compound results in decreased activity of GSR protein] (PMID 21114986)
- HGF protein inhibits the reaction [the compound results in increased expression of TGFB1 protein] (PMID 18637143)
- Plant Extracts inhibits the reaction [the compound results in decreased expression of HMOX1 protein] (PMID 23485615)
- Ramalin inhibits the reaction [the compound results in decreased expression of HMOX1 protein] (PMID 30172374)
- Plant Preparations inhibits the reaction [the compound results in increased expression of ICAM1 mRNA] (PMID 17724770)
- Silymarin inhibits the reaction [the compound results in increased expression of ICAM1 mRNA] (PMID 17724770)
- tetrandrine inhibits the reaction [the compound results in increased expression of ICAM1 mRNA] (PMID 17201889)
- [Dietary Fats co-treated with the compound] results in increased expression of IFNG mRNA (PMID 32833043)
- TGFB1 protein affects the reaction [the compound results in decreased expression of IL10 protein] (PMID 15942678)
- Zinc Oxide inhibits the reaction [the compound results in increased expression of IL12B protein] (PMID 29024620)
- [Dietary Fats co-treated with the compound] results in increased expression of IL18 mRNA (PMID 32833043)
- Resveratrol inhibits the reaction [the compound results in increased expression of IL1B mRNA] (PMID 20422370)
- Betulinic Acid inhibits the reaction [the compound results in increased expression of IL6 protein] (PMID 34472159)
- the compound results in increased expression of and results in increased phosphorylation of and results in increased activity of MAPK1 protein (PMID 12971962)
- the compound results in increased phosphorylation of and results in increased activity of MAPK3 protein (PMID 12971962)
- the compound results in increased phosphorylation of and results in increased activity of MAPK8 protein (PMID 12971962)
- the compound results in increased phosphorylation of and results in increased activity of MAPK9 protein (PMID 12971962)
- Drugs, Chinese Herbal inhibits the reaction [the compound results in increased expression of MMP1 mRNA] (PMID 16270385)
- Flavonoids inhibits the reaction [the compound results in increased expression of MMP1 mRNA] (PMID 16270385)
- Plant Preparations inhibits the reaction [the compound results in increased expression of MMP1 mRNA] (PMID 16270385)
- [the compound co-treated with gadolinium chloride] results in increased expression of MMP13 mRNA (PMID 12493575)
- Plant Extracts inhibits the reaction [the compound results in increased expression of MMP13 mRNA] (PMID 23485615)
- [the compound co-treated with gadolinium chloride] results in increased expression of MMP14 mRNA (PMID 12493575)

Compound: Dimethylnitrosamine (MeSH D004128)
